MNXR96198: UDP-GlcNAc:betaGal beta-1,3-N-acetylglucosaminyltransferase 5

Reaction: UDP + (Gal)1 (Glc)1 (GlcNAc)1 (Cer)1 = UDP-N-acetyl-alpha-D-glucosamine + beta-D-galactosyl-N-(tetracosanoyl)sphingosine
Not balanced or not checked.

The same reaction in each source database:
- BiGG B3GNT51g (UDP-GlcNAc:betaGal beta-1,3-N-acetylglucosaminyltransferase 5): H+ + (Gal)1 (Glc)1 (GlcNAc)1 (Cer)1 + UDP C9H11N2O12P2 = Galactosyl glucosyl ceramide + UDP-N-acetyl-D-glucosamine
- BiGG HMR_0859 (Lactosylceramide 1, 3-N-Acetyl-Beta-D-Glucosaminyltransferase): H+ + UDP C9H11N2O12P2 + (Gal)1 (Glc)1 (GlcNAc)1 (Cer)1 = UDP-N-acetyl-D-glucosamine + Galactosyl glucosyl ceramide
